Altered Stress Response Signaling
Key event 2244, AOP-Wiki

Level of organisation: Molecular
Component: process cell surface receptor signaling pathway (GO:0007166), action increased
Upstream events: Increase, DNA strand breaks; Increase, Oxidative Stress
Downstream events: Altered, Nitric Oxide Levels; Increase, Endothelial Dysfunction; Increase, Abnormal Neural Remodeling
Taxa (evidence): human (moderate), rat (moderate), mouse (moderate)
Life stages: All life stages (moderate)
Sex: Unspecific (low)

Part of:
- Deposition of energy leads to abnormal vascular remodeling (AOP 470, as key event)
- Deposition of Energy Leading to Learning and Memory Impairment (AOP 483, as key event)

How it works:
Cells rely on a balance of signaling pathways to maintain their functionality and viability. These pathways integrate signals from both external and internal stressors to coordinate protective responses, thereby enhancing the cell's ability to cope with adverse conditions. Key components of these pathways include the activation of stress-responsive transcription factors such as NF-κB, p53, and AP-1, which regulate the expression of genes involved in cell cycle arrest, DNA repair, and apoptosis. DNA double-strand breaks, for instance, initiate a cascade of events involving the ataxia-telangiectasia mutated (ATM) kinase, the DNA-dependent protein kinase (DNA-PK), and the p53 pathway, ultimately leading to cell cycle arrest and repair mechanisms or apoptosis if the damage is irreparable (Kastan and Lim, 2000). Furthermore, the mitogen-activated protein kinase (MAPK) pathways, including ERK, JNK, and p38, are crucial for the cellular stress response and inflammatory processes (Dent et al., 2003).
These pathways are essential in regulating cellular survival and mediating apoptosis under various physiological and pathological conditions. Persistent signaling or a pre-existing inflammatory environment can significantly influence cell fate. For instance, the cAMP-PKA pathway, which is involved in neurotransmitter signaling, impacts synaptic plasticity and memory formation (Zhang et al., 2024). The MAPK pathway, encompassing ERK, JNK, and p38 MAP kinases, is vital for cell differentiation, proliferation, and response to stress stimuli (Arthur and Ley, 2013; Yue and Lopez, 2020). The PI3K-Akt pathway promotes cell survival and growth by inhibiting apoptotic processes and supporting metabolic functions (Manning and Cantley, 2007). The p53 pathway is a key regulator of the cellular stress response, often leading to apoptosis in the context of severe DNA damage or oxidative stress (Kruiswijk et al., 2015).
Exposure to stressors, such as radiation, can disrupt these stress response signaling pathways or lead to persistent activation. For example, the cAMP-PKA pathway can be hindered by reduced cAMP levels and impaired PKA activity, leading to decreased CREB phosphorylation (Zhang et al., 2024). The MAPK pathway is affected by external stressors through the inhibition of ERK activation and subsequent gene expression (Kim and Choi, 2010). The PI3K-Akt pathway, which is vital for cell survival, experiences reduced PI3K activity and Akt signaling, impairing mTOR-mediated protein synthesis (Glaviano et al., 2023; Martini et al., 2014). Activation of the p53 pathway in response to DNA damage can also potentially induce cellular senescence if the damage is irreparable (Ou et al., 2018). Persistent disruptions in these pathways can lead to a wide range of pathophysiological conditions, including neurodegenerative diseases, chronic inflammation, cardiovascular disease, and cancer.
Key Stress Response Pathways: Description and Components for Measurement
A broad way to measure these pathways concurrently is through the use of omics technologies, Omics technologies (Dai and Shen. 2022) involve comprehensive, high-throughput analysis of DNA, RNA, proteins, and metabolites to understand cellular functions and dynamics, offering a systems-level view of biological processes. Pathway analysis can then be used to gain insights from large amounts of omics data (Palli et al. 2019). Transcriptomics RNA sequence libraries are generated, clustering analysis is done, then sequencing for gene analysis (Qin et al. 2023). Proteins have been analyzed with proteomic analysis through LC-MS/MS analysis, bioinformatic analysis, western blot, qRT-PCR analysis or molecular docking. Metabolites are mass analyzed using the Thermo Q EXACTIVE, and then the edited data matrix is imported to Metabo Analyst for analysis (Hu et al. 2022).
Additionally, Post-translational modifications (PTMs) can also be measured using techniques such as mass spectrometry, which identifies and quantifies modifications like ubiquitination, glycosylation, and phosphorylation. Western blotting and immunoassays detect specific PTMs using antibodies tailored to particular modifications, while labeling methods can highlight modifications like acetylation and methylation. These measurements help elucidate protein function, stability, and interactions within cellular processes.
AMP-PKA Pathway:
The AMP-PKA pathway is activated by stressors which engage G protein-coupled receptors (GPCRs). GPCRs activation leads to the production of cyclic adenosine monophosphate (cAMP) by adenylyl cyclase. cAMP then goes on to activate protein kinase A (PKA), which is one of the primary kinases required for several functions in the cell such as DNA repair and initiating a response to oxidative stress (Hunter, 2000; Jessulat et al., 2021; Steinberg and Hardie, 2023). This results in PKA phosphorylating various target proteins, thereby influencing gene expression, metabolism and cell survival.
MAPK Pathway:
MAPK pathway is triggered by a variety of stressors, including growth factors, cytokines, hormones and various cellular stressors such as oxidative stress (Kim and Choi., 2010). The pathway involves a kinase cascade starting from receptor tyrosine kinases (RTKs) or GPCRs, leading to the activation of Ras, Raf, MEK, and ERK. Activated ERK then translocates to the nucleus and regulates gene expression, affecting cell growth, differentiation, and apoptosis (Morrison, 2012).
PI3K-Akt Pathway:
The PI3K-Akt pathway is activated by stressors through receptor tyrosine kinases (RTKs) or GPCRs. Activation of phosphoinositide 3-kinase (PI3K) generates phosphatidylinositol (3,4,5)-trisphosphate (PIP3), recruiting and activating Akt. Akt then phosphorylates downstream targets, resulting in promotion of cell survival, growth, and metabolism while inhibiting apoptosis (Martini et al., 2014; Jin et al., 2022).
NF-κB Pathway:
NF- κB is activated by pro-inflammatory cytokines, pathogens, and stress signals. This pathway involves the activation of IκB kinase (IKK), which phosphorylates IκB, leading to its degradation and the release of NF-κB. NF-κB then translocates to the nucleus and promotes the expression of genes involved in inflammation, immune response, and cell survival (Liu et al., 2017)
JAK-STAT Pathway:
The JAK-STAT signaling pathway is triggered by cytokines and growth factors. Janus kinases (JAKs) are then activated, which phosphorylate and activate signal transducer and activator of transcription (STAT) proteins. Activated STATs dimerize and translocate to the nucleus to regulate gene expression, impacting cell proliferation, differentiation, and immune function. This signaling pathway is involved in multiple important biological processes such as differentiation, apoptosis, cell proliferation and immune regulation (Xin et al., 2020).
HSP (Heat Shock Protein) Pathway:
HSP (Heat Shock Protein) pathway is induced by heat shock, oxidative stress, and other proteotoxic stresses. Stress signals lead to the activation of heat shock factor 1 (HSF1), which translocates to the nucleus and promotes the expression of heat shock proteins (HSPs). HSPs act as molecular chaperones, aiding in protein folding, preventing aggregation, and promoting protein degradation. These proteins can also work as danger signaling biomarkers, being secreted to the exterior of the cell in response to stress (Zininga et al., 2018)
p53 Pathway:
The p53 pathway is activated by DNA damage, oxidative stress, and other genotoxic stresses. DNA damage activates kinases like ATM and ATR, which phosphorylate and stabilize p53. p53 then regulates the expression of genes involved in cell cycle arrest, DNA repair, and apoptosis (Joerger and Fersht, 2016). p53 functions also expand to roles in development, metabolic regulation and stem cell biology.
Unfolded Protein Response (UPR):
Unfolded Protein Response (UPR) is triggered by the accumulation of unfolded or misfolded proteins in the endoplasmic reticulum (ER) (Hetz et al., 2020). This pathway involves sensors such as IRE1, PERK, and ATF6, which detect ER stress and activate downstream signaling pathways (Ron and Walter, 2007). UPR aims to restore ER homeostasis by enhancing protein folding capacity, degrading misfolded proteins, and reducing protein synthesis (Grootjans et al., 2016).

How it is measured or detected:
Pathway | Method of Measurement | Description | Reference | OECD Approved Assay
cAMP-PKA | ELISA | Measures intracellular cAMP concentrations to assess activation of the cAMP-PKA pathway. | Zhu et al., 2016 | No
| cAMP-Glo™ Assay | Monitors the level of intracellular cAMP in the cell with receptors that are modulated by lipid and free fatty acid agonists. | Hu et al., 2019 | No
| Western Blot | Detects phosphorylation of PKA substrates, indicating pathway activation. | Zhang et al., 2021 | No
| Direct cAMP Enzyme Immunoassay | Uses a cAMP polyclonal antibody to competitively bind the cAMP in the sample which has cAMP covalently bonded. | Nogueira et al., 2015 | No
| RT-PCR | Quantifies mRNA levels of PKA-RII and PKA-C. | Zhu et al., 2016 | No
MAPK | Western Blot | Detects the phosphorylation state of MAPK family members (ERK, JNK, p38), indicating activation. | Tan et al., 2022; Xia and Tang 2023 | No
| Immunohistochemistry | Visualizes the activation of MAPKs (JNK and p38) in tissue sections using specific antibodies. | Er et al., 2022 | No
| qRT-PCR | Quantifies mRNA levels of JNK, MAPK1(ERK), and MAPK14(p38) | Xia and Tang 2023 | No
PI3K-Akt | Western Blot | Detects phosphorylation of proteins such as PI3K and AKT. | Jin et al., 2022; Xia and Tang 2023; Bamodu et al., 2020 | No
| qRT-PCR | Quantifies mRNA levels of AKT1 and PI3K. | Xia and Tang 2023 | No
p53 | Western Blot | Measures levels of p53 and its downstream target proteins to assess activation. | Wei et al., 2024, Mendes et al. 2015 | No
| qPCR | Quantifies mRNA levels of p53-regulated genes such as p21, Bax, and H3K27me3. | Wei et al., 2024 | No
| Chromatin immunoprecipitation (ChIP) | Detects p53 binding to DNA at target gene promoters. | Vousden and Prives, 2009; Wei et al., 2024 | No
| Co-immunoprecipitation (Co-IP) | Identifies p53 protein to protein interactions. | Wei et al., 2024 | No
| Immunofluorescence | Visualizes localization and expression of p53. | Wei et al., 2024 | No
NF-κB | Western Blot | Detects phosphorylation and degradation of IκBα, indicating activation of the NF-κB pathway. | Mao et al., 2023; Meier-Soelch et al., 2021; Xia and Tang 2023 | No
| Electrophoretic Mobility Shift Assay (EMSA) | Measures DNA-binding activity of NF-κB to specific response elements. | Meier-Soelch et al., 2021; Ramaswami and Hayden, 2015 | No
| ELISA | Quantifies NF-κB DNA-binding activity in nuclear extracts. | Meier-Soelch et al., 2021 | No
JAK-STAT | Western Blot | Measures levels of JAK2 and STAT3 | Broughton and Burfoot, 2001; Mao et al., 2023 | No
| Electrophoretic Mobility Shift Assay (EMSA) | Measures DNA-binding activity of STAT proteins to specific response elements. | Broughton and Burfoot; Jiao et al., 2003 | No
HSP | Western Blot | Measures levels of heat shock proteins such as HSP70 and HSP83. | Kaur and Kaur, 2013; Thakur et al., 2019 | No
| ELISA | Quantifies levels of specific heat shock proteins in cell extracts. | Kaur and Kaur, 2013 | No
| Immunofluorescence | Visualizes localization and expression of heat shock proteins in cells. | Thakur et al., 2019 | No
UPR | Western Blot | Measures levels of UPR markers such as PERK, IRE1α, ATF-6 | Sita et al., 2023; Kennedy et al., 2015; Zheng et al., 2019 | No
| qPCR and RT-PCR | Quantifies mRNA levels of UPR-regulated genes such as ATF4 and CHOP. | Kennedy et al., 2015; Zheng et al., 2019 | No
| Immunofluorescence | Visualizes localization and expression of UPR markers in cells. | Zheng et al., 2019 | No

Taxonomic applicability:
Taxonomic applicability: Altered stress response signaling is applicable to all animals as cell signaling occurs among animal cells. This includes vertebrates such as humans, mice and rats (Nair et al., 2019).
Life stage applicability: This key event is not life stage specific.
Sex applicability: This key event is not sex specific.
Evidence for perturbation by a stressor: Multiple studies show that signaling pathways can be disrupted by many types of stressors including ionizing radiation and altered gravity (Cheng et al., 2020; Coleman et al., 2021; Su et al., 2020; Yentrapalli et al., 2013).

References:
Arthur, J. S. and S. C. Ley (2013), “Mitogen-activated protein kinases in innate immunity”, Nature Reviews Immunology, Vol. 13/9, Springer, New York, https://doi.org/10.1038/nri3495
Bamodu, O. A. et al. (2020), “Elevated PDK1 Expression Drives PI3K/AKT/MTOR Signaling Promotes Radiation-Resistant and Dedifferentiated Phenotype of Hepatocellular Carcinoma”, Cells, Vol. 9/3, Multidisciplinary Digital Publishing Institute, Basel, https://doi.org/10.3390/cells9030746
Broughton, N. and M. S. Burfoot (2001), “JAK-mediated phosphorylation and activation of STAT signaling proteins. Analysis by phosphotyrosine blotting and EMSA”, Methods in molecular biology (Clifton, N.J.), Vol. 124, Springer, New York, https://doi.org/10.1385/1-59259-059-4:131
Dai, X. and L. Shen (2022), “Advances and Trends in Omics Technology Development”, Frontiers in medicine, Vol. 9, Frontiers Media, Lausanne, https://doi.org/10.3389/fmed.2022.911861
Dent, P., et al. (2003), “MAPK pathways in radiation responses”, Oncogene, Vol. 22/37, Springer, London, https://doi.org/10.1038/sj.onc.1206701
Er, H. et al. (2022), “Acute and Chronic Exposure to 900 MHz Radio Frequency Radiation Activates p38/JNK-mediated MAPK Pathway in Rat Testis”, Reproductive sciences (Thousand Oaks, Calif.), Vol. 29/5, Springer, New York, https://doi.org/10.1007/s43032-022-00844-y
Glaviano, A., et al. (2023). “PI3K/AKT/mTOR signaling transduction pathway and targeted therapies in cancer”, Molecular cancer, Vol. 22/1, Springer, London, https://doi.org/10.1186/s12943-023-01827-6Hu
Grootjans, J. et al. (2016), “The unfolded protein response in immunity and inflammation”, Nature reviews. Immunology, Vol. 16/8, Springer, London, https://doi.org/10.1038/nri.2016.62
Hetz, C., K. Zhang and R. J. Kaufman (2020), “Mechanisms, regulation and functions of the unfolded protein response”, Nature reviews. Molecular cell biology, Vol 21/8, Springer, London, https://doi.org/10.1038/s41580-020-0250-z
Hu, S. et al. (2019), “Ganoderma lucidum polysaccharide inhibits UVB-induced melanogenesis by antagonizing cAMP/PKA and ROS/MAPK signaling pathways”, Journal of cellular physiology, Vol. 234/5, John Wiley & Sons, Ltd., Hoboken, https://doi.org/10.1002/jcp.27492
Hunter, T. (2000), “Signaling - 2000 and beyond”, Cell, Vol. 100/1, Cell Press, Cambridge, https://doi.org/10.1016/s0092-8674(00)81688-8
Hu, X., et al. (2022), “Combining network pharmacology, RNA-seq, and metabolomics strategies to reveal the mechanism of Cimicifugae Rhizoma - Smilax glabra Roxb herb pair for the treatment of psoriasis”, Phytomedicine : international journal of phytotherapy and phytopharmacology, Vol. 105, Elsevier, Amsterdam, https://doi.org/10.1016/j.phymed.2022.154384
Jessulat, M. et al. (2021), “The conserved Tpk1 regulates non-homologous end joining double-strand break repair by phosphorylation of Nej1, a homolog of the human XLF”, Nucleic acids research, Vol. 49/14, Oxford University Press, Oxford, https://doi.org/10.1093/nar/gkab585
Jiao, J. et al. (2003), “Initiation and maintenance of CNTF-Jak/STAT signaling in neurons is blocked by protein tyrosine phosphatase inhibitors”, Brain research. Molecular brain research, Vol.116/1-2, Elsevier, Amsterdam, https://doi.org/10.1016/s0169-328x(03)00286-9
Jin, Y., et al. (2022). “Activation of PI3K/AKT Pathway Is a Potential Mechanism of Treatment Resistance in Small Cell Lung Cancer”. Clinical cancer research : an official journal of the American Association for Cancer Research, Vol. 28/3, https://doi.org/10.1158/1078-0432.CCR-21-1943
Joerger, A. C. and A. R. Fersht (2016), “The p53 Pathway: Origins, Inactivation in Cancer, and Emerging Therapeutic Approaches”, Annual review of biochemistry, Vol. 85, Annual Reviews,
Joerger AC, Fersht AR. (2016), "The p53 Pathway: Origins, Inactivation in Cancer, and Emerging Therapeutic Approaches", Annu Rev Biochem. Jun 2;85:375-404. doi: 10.1146/annurev-biochem-060815-014710. Epub 2016 May 4.
Kastan, M. B. and D. S. Lim (2000), “The many substrates and functions of ATM. Nature reviews”, Molecular cell biology, Vol. 1/3, Springer, London, https://doi.org/10.1038/35043058
Kaur, J. and S. Kaur (2013), “ELISA and western blotting for the detection of Hsp70 and Hsp83 antigens of Leishmania donovani”, Journal of parasitic diseases: official organ of the Indian Society for Parasitology, Vol. 37/1, Springer, New York, https://doi.org/10.1007/s12639-012-0133-0
Kennedy, D., A. Samali and R. Jäger (2015), “Methods for studying ER stress and UPR markers in human cells”, Methods in molecular biology (Clifton, N.J.), Vol. 1292, Springer, New York, https://doi.org/10.1007/978-1-4939-2522-3_1
Kim, E. K. and E. J. Choi (2010), “Pathological roles of MAPK signaling pathways in human diseases”, Biochimica et biophysica acta, Vol. 802/4, Elsevier, Amsterdam, https://doi.org/10.1016/j.bbadis.2009.12.009
Kim, W. et al. (2019), “Cellular Stress Responses in Radiotherapy.” Cells, Vol. 8/9, Multidisciplinary Digital Publishing Institute, Basel, https://doi.org/10.3390/cells8091105
Kruiswijk, F., C. F. Labuschagne and K. H. Vousden (2015), “p53 in survival, death and metabolic health: a lifeguard with a licence to kill”, Nature Reviews Molecular Cell Biology, Vol. 16/7, Springer, New York, https://doi.org/10.1038/nrm4007
Liu, T. et al. (2017), “NF-κB signaling in inflammation”, Signal transduction and targeted therapy, Vol. 2, Springer, New York, https://doi.org/10.1038/sigtrans.2017.23
Manning, B. D., and L. C. Cantley (2007)., “AKT/PKB signaling: navigating downstream”, Cell, Vol. 129/7, Elsevier, Amsterdam, https://doi.org/10.1016/j.cell.2007.06.009
Mao, P. et al. (2023), “CXCL5 promotes tumorigenesis and angiogenesis of glioblastoma via JAK-STAT/NF-κb signaling pathways”, Molecular biology reports, Vol. 50/10, Springer, New York, https://doi.org/10.1007/s11033-023-08671-3
Martini, M. et al. (2014), “PI3K/AKT signaling pathway and cancer: an updated review”, Annals of medicine, Vol. 46/6, Taylor & Francis, Oxfordshire, https://doi.org/10.3109/07853890.2014.912836
Meier-Soelch, J. et al. (2021), “Monitoring the Levels of Cellular NF-κB Activation State”, Cancers, Vol. 13/21, Multidisciplinary Digital Publishing Institute, Basel, https://doi.org/10.3390/cancers13215351
Mendes, F., et al. (2015), “Effects of X-radiation on lung cancer cells: the interplay between oxidative stress and P53 levels”, Medical oncology (Northwood, London, England), Vol. 32/12, Springer, New York, https://doi.org/10.1007/s12032-015-0712-x
Morrison D. K. (2012), “MAP kinase pathways”, Cold Spring Harbor perspectives in biology, Vol. 4/11, https://doi.org/10.1101/cshperspect.a011254
Nair, A. et al. (2019), “Conceptual Evolution of Cell Signaling”, International journal of molecular sciences, Vol. 20/13, Multidisciplinary Digital Publishing Institute, Basel, https://doi.org/10.3390/ijms20133292su
Nogueira, K. M., et al. (2015), “Evidence of cAMP involvement in cellobiohydrolase expression and secretion by Trichoderma reesei in presence of the inducer sophorose”, BMC microbiology, Vol. 15, Springer, London, https://doi.org/10.1186/s12866-015-0536-z
Ou, H. L. and B. Schumacher (2018), “DNA damage responses and p53 in the aging process”, Blood, Vol. 131/5, https://doi.org/10.1182/blood-2017-07-746396
Palli, R., M. G. Palshikar and J. Thakar (2019), “Executable pathway analysis using ensemble discrete-state modeling for large-scale data”, PLoS computational biology, Vol. 15/9, PLOS, San Francisco, https://doi.org/10.1371/journal.pcbi.1007317 
Qin, Y. et al. (2023), “A pan-cancer analysis of the MAPK family gene and their association with prognosis, tumor microenvironment, and therapeutic targets”, Medicine, Vol. 102/45, Wolters Kluwer, Alphen aan den Rijn, https://doi.org/10.1097/MD.0000000000035829  
Ramaswami, S. and M.S. Hayden (2015), “Electrophoretic mobility shift assay analysis of NF-κB DNA binding”, Methods in molecular biology (Clifton, N.J.), Vol. 1280, Springer, New York, https://doi.org/10.1007/978-1-4939-2422-6_1
Ron, D., and P. Walter (2007), “Signal integration in the endoplasmic reticulum unfolded protein response”, Nature reviews. Molecular cell biology, Vol. 8/7, Springer, New York, https://doi.org/10.1038/nrm2199
Sita, G. et al. (2023), “The Unfolded Protein Response in a Murine Model of Alzheimer's Disease: Looking for Predictors”, International journal of molecular sciences, Vol. 24/22, Multidisciplinary Digital Publishing Institute, Basel, https://doi.org/10.3390/ijms242216200
Steinberg, G. R. and D. G. Hardie (2023), “New insights into activation and function of the AMPK”, Nature reviews. Molecular cell biology, Vol. 24/4, Springer, London, https://doi.org/10.1038/s41580-022-00547-x
Su, Y. T. et al. (2020), “Acid sphingomyelinase/ceramide mediates structural remodeling of cerebral artery and small mesenteric artery in simulated weightless rats”, Life Sciences, Vol. 243, Elsevier, Amsterdam, https://doi.org/10.1016/j.lfs.2019.117253
Tan, B.,et al. (2022), “Changes in the histopathology and in the proteins related to the MAPK pathway in the brains of rats exposed to pre and postnatal radiofrequency radiation over four generations”, Journal of chemical neuroanatomy, Vol.126, Elsevier, Amsterdam, https://doi.org/10.1016/j.jchemneu.2022.102187
Thakur, S. S., et al. (2019), “Expression and localization of heat-shock proteins during skeletal muscle cell proliferation and differentiation and the impact of heat stress”, Cell stress & chaperones, Vol. 24/2, Elsevier, Amsterdam, https://doi.org/10.1007/s12192-019-01001-2
Vousden, K. H. and C. Prives (2009), “Blinded by the Light: The Growing Complexity of p53”, Cell, Vol. 137/3, Elsevier, Amsterdam, https://doi.org/10.1016/j.cell.2009.04.037
Wei, S. et al. (2024), “DCAF13 inhibits the p53 signaling pathway by promoting p53 ubiquitination modification in lung adenocarcinoma.” Journal of experimental & clinical cancer research: CR, Vol. 43/1, Springer, London, https://doi.org/10.1186/s13046-023-02936-2
Xia, Z., Li, Q. and Z. Tang (2023), “Network pharmacology, molecular docking, and experimental pharmacology explored Ermiao wan protected against periodontitis via the PI3K/AKT and NF-κB/MAPK signal pathways.” Journal of ethnopharmacology, Vol. 303, Elsevier, Amsterdam, https://doi.org/10.1016/j.jep.2022.115900
Xin, P., et al. (2020), “The role of JAK/STAT signaling pathway and its inhibitors in diseases.” International immunopharmacology, Vol. 80, Elsevier, Amsterdam, https://doi.org/10.1016/j.intimp.2020.106210
Yentrapalli, R. et al. (2013), “The PI3K/Akt/mTOR pathway is implicated in the premature senescence of primary human endothelial cells exposed to chronic radiation”, PloS one, Vol. 8/8, PLOS, San Francisco, https://doi.org/10.1371/journal.pone.0070024
Yue, J. and J. M. López (2020), “Understanding MAPK Signaling Pathways in Apoptosis”, International journal of molecular sciences, Vol. 21/7, Multidisciplinary Digital Publishing Institute, Basel, https://doi.org/10.3390/ijms21072346
Zhang, H., et al. (2024), “cAMP-PKA/EPAC signaling and cancer: the interplay in tumor microenvironment.” Journal of hematology & oncology, Vol. 9/1, Springer, New York, https://doi.org/10.1186/s13045-024-01524-x
Zhang, J., et al. (2021), “PKA-RIIβ autophosphorylation modulates PKA activity and seizure phenotypes in mice”, Communications biology, Vol. 4/1, Springer, London, https://doi.org/10.1038/s42003-021-01748-4
Zheng, W., et al. (2019), “ATG5 and ATG7 induced autophagy interplays with UPR via PERK signaling.” Cell communication and signaling: CCS, Vol. 17/1, Springer, London https://doi.org/10.1186/s12964-019-0353-3
Zhu, G., et al. (2016), “Radiotherapy Suppresses Bone Cancer Pain through Inhibiting Activation of cAMP Signaling in Rat Dorsal Root Ganglion and Spinal Cord.” Mediators of inflammation, Vol. 2016, John Wiley & Sons, Ltd., Hoboken, https://doi.org/10.1155/2016/5093095
Zininga, T., L. Ramatsui and A. Shonhai (2018), “Heat Shock Proteins as Immunomodulants”, Molecules (Basel, Switzerland), Vol 23/11, Multidisciplinary Digital Publishing Institute, Basel, https://doi.org/10.3390/molecules23112846